Regulon: DosR regulon
Organism: Mycobacterium vanbaalenii PYR-1
Source: RegPrecise 3
Regulator type: Transcription factor
Regulation mode: activator
Size: 54 genes in 25 operons
Method: comparative genomics reconstruction; positions are relative to the first gene's start codon
Biological process: Dormancy
Effector: Oxygen; Carbon monoxide; Nitric oxide
Regulator family: LuxR
Regulator locus tag: Mvan_2548, Mvan_1427
Regulog: DosR - Actinomycetales

Regulated operons:
Operon fdxA
  Site: AAGGGACCTTTGGCCCAC at -52 (score 4.3)
  fdxA (Mvan_0299): 4Fe-4S ferredoxin, iron-sulfur binding protein
Operon Mvan_1405-Mvan_1404
  Sites: TAGAGACGAAAGTCACCC at -101 (score 3.9); TGGTGGCTTAGGTCCCTG at -73 (score 3.9)
  Mvan_1405: hypothetical protein
  Mvan_1404: hypothetical protein, eRF1_3 family
Operon usp-Mvan_1416
  Site: ACGGGACCAACGGCCCTA at -200 (score 4.8)
  usp (Mvan_1415): universal stress protein
  Mvan_1416: hypothetical protein
Operon Mvan_1377-usp-Mvan_1379-Mmcs_1073-usp
  Site: CGATGACCTTAGGCCCTA at -52 (score 4.3)
  Mvan_1377: hypothetical protein
  usp (Mvan_1378): universal stress protein
  Mvan_1379: putative conserved transmembrane protein
  Mmcs_1073 (Mvan_1380): alcohol dehydrogenase GroES-like protein
  usp (Mvan_1381): universal stress protein
Operon Mvan_1397
  Site: AAGGGCCGAAAGTCCCAC at -124 (score 4.4)
  Mvan_1397: hypothetical protein
Operon DGAT
  Site: TAGGGCACAAAGTCACCG at -79 (score 4)
  DGAT (Mvan_4722): wax-dgat acyltransferase
Operon dosS-Mmcs_1099-merR2
  Site: CGGGGTCGAAGTGCCCTT at -89 (score 4)
  dosS (Mvan_1421): two-component sensor histidine kinase, DosS
  Mmcs_1099 (Mvan_1422): magnesium and cobalt efflux protein CorC
  merR2 (Mvan_1423): HAD-superfamily hydrolase subfamily IIB
Operon acrA1_1
  Site: TACGGCCGAAAGTCCACG at -279 (score 3.7)
  acrA1_1 (Mvan_4728): multi-functional enzyme with acyl-CoA-reductase activity AcrA1_1
Operon Rv2004c
  Site: CAGGGCCAATGGTCCTCA at -74 (score 4.5)
  Rv2004c (Mvan_1384): hypothetical protein
Operon acg-Rv3134c
  Site: TGAGGACCATTGGCCCTG at -71 (score 4.5)
  acg (Mvan_1383): nitroreductase
  Rv3134c (Mvan_1382): universal stress protein
Operon usp-usp-MMAR_3503
  Site: CGATGACCAATGGCCCTA at -80 (score 4.1)
  usp (Mvan_1387): universal stress protein
  usp (Mvan_1386): universal stress protein
  MMAR_3503 (Mvan_1385): metal cation transporter p-type ATPase
Operon dosR
  Sites: CAGAGTCCGAGGTCCTTC at -98 (score 3.9); CGGGGACCTGCGGCCCTA at -75 (score 4.3)
  dosR (Mvan_1427): two component transcriptional regulator, DosR
Operon Mmcs_1103
  Sites: TAGGGCCGCAGGTCCCCG at -126 (score 4.3); GAAGGACCTCGGACTCTG at -103 (score 3.9)
  Mmcs_1103 (Mvan_1426): MgtE integral membrane region
Operon nitroreductase-usp-dosR
  Site: TGAGGACCATTGGCCCTG at -72 (score 4.5)
  nitroreductase (Mvan_2550): nitroreductase
  usp (Mvan_2549): universal stress protein
  dosR (Mvan_2548): two component transcriptional regulator, DosR
Operon Mvan_4106-otsB1-gltD-Mvan_4109-Mvan_4110
  Sites: GCGGGTCGGCCGTCCCCT at -111 (score 3.5); GGGTGACCTTCGGCCCTG at -88 (score 4.2)
  Mvan_4106: pyruvate dikinase
  otsB1 (Mvan_4107): trehalose-6-phosphate phosphatase
  gltD (Mvan_4108): NADH-dependent glutamate synthase (small subunit) GltD
  Mvan_4109: Pyruvate:ferredoxin (flavodoxin) oxidoreductase
  Mvan_4110: dihydroorotate dehydrogenase
Operon pfkB
  Site: CAGGGACTTAGGACCTTT at -72 (score 4.7)
  pfkB (Mvan_4105): probable phosphofructokinase
Operon Mmcs_1080
  Sites: GAGGGCCGGCGGTCCCGG at -108 (score 4); CCGGGCCAACGGTCCTCT at -74 (score 3.9)
  Mmcs_1080 (Mvan_1373): hypothetical protein
Operon hspX
  Site: GGAGGACTTCAGTCCCTA at -87 (score 4.3)
  hspX (Mvan_1374): heat shock protein HspX_1
Operon Mvan_1375-Mvan_1376
  Site: TAGGGACTGAAGTCCTCC at -75 (score 4.3)
  Mvan_1375: ATPase, P-type (transporting), HAD superfamily, subfamily IC
  Mvan_1376: hypothetical protein
Operon Mvan_0443-DGAT
  Site: CACGGACTTTAGCCTCTA at -97 (score 3.5)
  Mvan_0443: iron-containing alcohol dehydrogenase
  DGAT (Mvan_0444): wax-dgat acyltransferase
Operon DGAT-DGAT
  Site: AAAGGTCCTAAGTCCCTG at -138 (score 4.7)
  DGAT (Mvan_4104): wax-dgat acyltransferase
  DGAT (Mvan_4103): wax-dgat acyltransferase
Operon MAV_3502-acs_1-phdA-phdB-Rv1734c-MMAR_3492-Rv2625c-dosS
  Sites: CAGGGACCTAAGCCACCA at -105 (score 3.9); GGGTGACTTTCGTCTCTA at -77 (score 3.9)
  MAV_3502 (Mvan_1406): hypothetical protein
  acs_1 (Mvan_1407): acetyl-coenzyme A synthetase Acs_1
  phdA (Mvan_1408): pyruvate dehydrogenase E1 component (alpha subunit)
  phdB (Mvan_1409): pyruvate dehydrogenase E1 component (beta subunit)
  Rv1734c (Mvan_1410): pyruvate dehydrogenase (E2 component)
  MMAR_3492 (Mvan_1411): hypothetical protein
  Rv2625c (Mvan_1412): conserved transmembrane alanine and leucine rich protein
  dosS (Mvan_1413): two-component sensor histidine kinase, DosS
Operon Mvan_1393-pfkB-dosT
  Site: AGGGGTCTTTGGTCCTCG at -274 (score 4.2)
  Mvan_1393: Erythromycin esterase
  pfkB (Mvan_1394): probable phosphofructokinase
  dosT (Mvan_1395): two-component system sensor kinase, DosT
Operon usp
  Site: CGGGGCCGAAGGCCTCTA at -104 (score 3.9)
  usp (Mvan_1425): universal stress protein protein
Operon usp
  Site: AGAGGACTTTGGTCCCTG at -144 (score 4.7)
  usp (Mvan_1963): universal stress protein
